Cholesterol metabolism in Mesocricetus auratus (Golden hamster)

Class: Steroid metabolism

Member: Cholesterol side-chain cleavage enzyme, mitochondrial, gene CYP11A1, UniProt Q9EPT4, EC 1.14.15.6
  6 reduced [adrenodoxin] + cholesterol + 3 O2 + 6 H(+) => 4-methylpentanal + pregnenolone + 6 oxidized [adrenodoxin] + 4 H2O [RHEA:35739]
  2 reduced [adrenodoxin] + cholesterol + O2 + 2 H(+) => (22R)-hydroxycholesterol + 2 oxidized [adrenodoxin] + H2O [RHEA:34335]
  (22R)-hydroxycholesterol + 2 reduced [adrenodoxin] + O2 + 2 H(+) => (20R,22R)-20,22-dihydroxycholesterol + 2 oxidized [adrenodoxin] + H2O [RHEA:34339]
  (20R,22R)-20,22-dihydroxycholesterol + 2 reduced [adrenodoxin] + O2 + 2 H(+) => 4-methylpentanal + pregnenolone + 2 oxidized [adrenodoxin] + 2 H2O [RHEA:34343]
  Cofactors: heme
  Location: Mitochondrion inner membrane; Peripheral membrane protein
  Evidence for the pathway: by similarity
Member: Cytochrome P450 1A2, gene CYP1A2, UniProt P24453, EC 1.14.14.1, 4.2.1.152
  an organic molecule + reduced [NADPH--hemoprotein reductase] + O2 => an alcohol + oxidized [NADPH--hemoprotein reductase] + H2O + H(+) [RHEA:17149]
  17beta-estradiol + reduced [NADPH--hemoprotein reductase] + O2 => 2-hydroxy-17beta-estradiol + oxidized [NADPH--hemoprotein reductase] + H2O + H(+) [RHEA:47212]
  17beta-estradiol + reduced [NADPH--hemoprotein reductase] + O2 => 4-hydroxy-17beta-estradiol + oxidized [NADPH--hemoprotein reductase] + H2O + H(+) [RHEA:47280]
  estrone + reduced [NADPH--hemoprotein reductase] + O2 => 2-hydroxyestrone + oxidized [NADPH--hemoprotein reductase] + H2O + H(+) [RHEA:47208]
  estrone + reduced [NADPH--hemoprotein reductase] + O2 => 4-hydroxyestrone + oxidized [NADPH--hemoprotein reductase] + H2O + H(+) [RHEA:47292]
  cholesterol + reduced [NADPH--hemoprotein reductase] + O2 => 25-hydroxycholesterol + oxidized [NADPH--hemoprotein reductase] + H2O + H(+) [RHEA:50256]
  all-trans-retinol + reduced [NADPH--hemoprotein reductase] + O2 => all-trans-retinal + oxidized [NADPH--hemoprotein reductase] + 2 H2O + H(+) [RHEA:42092]
  all-trans-retinal + reduced [NADPH--hemoprotein reductase] + O2 => all-trans-retinoate + oxidized [NADPH--hemoprotein reductase] + H2O + 2 H(+) [RHEA:42088]
  (5Z,8Z,11Z,14Z)-eicosatetraenoate + reduced [NADPH--hemoprotein reductase] + O2 => (14R,15S)-epoxy-(5Z,8Z,11Z)-eicosatrienoate + oxidized [NADPH--hemoprotein reductase] + H2O + H(+) [RHEA:49860]
  (5Z,8Z,11Z,14Z)-eicosatetraenoate + reduced [NADPH--hemoprotein reductase] + O2 => (14S,15R)-epoxy-(5Z,8Z,11Z)-eicosatrienoate + oxidized [NADPH--hemoprotein reductase] + H2O + H(+) [RHEA:49856]
  (5Z,8Z,11Z,14Z,17Z)-eicosapentaenoate + reduced [NADPH--hemoprotein reductase] + O2 => (17R,18S)-epoxy-(5Z,8Z,11Z,14Z)-eicosatetraenoate + oxidized [NADPH--hemoprotein reductase] + H2O + H(+) [RHEA:39779]
  (4Z,7Z,10Z,13Z,16Z,19Z)-docosahexaenoate + reduced [NADPH--hemoprotein reductase] + O2 => (19R,20S)-epoxy-(4Z,7Z,10Z,13Z,16Z)-docosapentaenoate + oxidized [NADPH--hemoprotein reductase] + H2O + H(+) [RHEA:52120]
  (5S)-hydroperoxy-(6E,8Z,11Z,14Z)-eicosatetraenoate => 5-oxo-(6E,8Z,11Z,14Z)-eicosatetraenoate + H2O [RHEA:48632]
  (12S)-hydroperoxy-(5Z,8Z,10E,14Z)-eicosatetraenoate => 12-oxo-(5Z,8Z,10E,14Z)-eicosatetraenoate + H2O [RHEA:37947]
  (15S)-hydroperoxy-(5Z,8Z,11Z,13E)-eicosatetraenoate => 15-oxo-(5Z,8Z,11Z,13E)-eicosatetraenoate + H2O [RHEA:48636]
  (13S)-hydroperoxy-(9Z,11E)-octadecadienoate => 13-oxo-(9Z,11E)-octadecadienoate + H2O [RHEA:48716]
  (5Z,8Z,11Z,14Z)-eicosatetraenoate + reduced [NADPH--hemoprotein reductase] + O2 => 13-hydroxy-(5Z,8Z,11Z,14Z)-eicosatetraenoate + oxidized [NADPH--hemoprotein reductase] + H2O + H(+) [RHEA:52292]
  (5Z,8Z,11Z,14Z)-eicosatetraenoate + reduced [NADPH--hemoprotein reductase] + O2 => 19-hydroxy-(5Z,8Z,11Z,14Z)-eicosatetraenoate + oxidized [NADPH--hemoprotein reductase] + H2O + H(+) [RHEA:39759]
  (9Z,12Z)-octadecadienoate + reduced [NADPH--hemoprotein reductase] + O2 => 11-hydroxy-(9Z,12Z)-octadecadienoate + oxidized [NADPH--hemoprotein reductase] + H2O + H(+) [RHEA:52284]
  Cofactors: heme
  Location: Endoplasmic reticulum membrane; Peripheral membrane protein. Microsome membrane; Peripheral membrane protein
  Evidence for the pathway: by similarity
Member: Steroidogenic acute regulatory protein, mitochondrial, gene STAR, UniProt P70114
  Location: Mitochondrion outer membrane. Mitochondrion matrix
  Function: Plays a key role in steroid hormone synthesis by enhancing the metabolism of cholesterol into pregnenolone. Mediates the transfer of cholesterol from the outer mitochondrial membrane to the inner mitochondrial membrane where it is cleaved to pregnenolone (By similarity).
